Causal activity model. Organism: Danio rerio.

1. activity of setd3 [PMID 37269914]
   part of: defense response to virus [PMID 37269914]

Gene products: setd3

Model: response to viral infection enabled by setd3 Drer